Spinal cord injury
Mus musculus pathway, WikiPathways WP2432
Classified as: spinal cord disease; post-traumatic stress disorder; disease pathway; astrocyte of the spinal cord

This pathway provides an overview of cell types, therapeutic targets, drugs, new proposed targets and pathways implicated in spinal cord injury. Spinal cord injury is a complex multi-step process that involves the regulation of gene expression and signaling in motor neurons, oligodentrocytes, microglia, and astrocytes that trigger immediate immune responses lasting several weeks. Within 24 hours, chemoattractants  and cytokines released from the site of injury activate neutrophils which further recruit B and T cells or recruit monocytes that ultimately result in infiltration and activation by microglia and macrophages. These immune responses result in inflammation, excitotoxicity, cell death, formation of glial scar, and suppression of axonal regeneration. An increase in the expression of cell cycle genes further results in proliferation of astrocytes and microglia that leads to apoptosis and necrosis of oligodentrocytes and neurons.

Interactions:
- Motor Neuron is linked to Motor Neuron
- Neuronal Injury Response -> Neuronal Injury Response (dashed line)
- (Mag, Rtn4, Omg) -> (Rtn4r, Lilrb3 (Pirb))
- (Rtn4r, Lilrb3 (Pirb)) -> (Rhoa, Rhoc, Rhob, Rock2)
- (Rhoa, Rhoc, Rhob, Rock2) -> Trp53 (dashed line)
- Trp53 -> Neuron & Oligodendrocyte Apoptosis/Necrosis
- (Fcgr2b, Il1b, Il4, Tgfb1, Tlr4) -> Activated Microglia/ Macrophages
- Tnf -> Activated Microglia/ Macrophages
- melittin -> Pla2g5
- Anxa1 -| Pla2g5
- Pla2g6 -> Arachidonic acid
- Arachidonic acid -> PGH2
- PGH2 -> Demyelination (dashed line)
- Sema6a -> Plxna2
- Mmp9 -> TOXIC FERROUS IRON
- TOXIC FERROUS IRON -> Axonal Retraction
- Nos2 [nucleus] -> Tnf
- Nos2 [nucleus] -> NO
- Cxcl10 -> T-Cells
- Cytotoxic -> Glial Scar
- Microglia -> Nos2 (inhibited by FK506)
- FK506 -> Fkbp1a
- Fkbp1a -> Gap43 (dashed line)
- Efnb2 -> Epha4
- FK506 -| Ppp3ca
- Ppp3ca -> Il2
- Il2 -> nucleus
- Sox9 -> Gfap
- Sox9 -> (Chst11, Col4a1, Xylt1, Col2a1)
- Sox9 -> Chondroitin Sulfate Proteoglycans
- Recruitment -> TT
- IgG, IgM -> Antibody Release (dashed line)
- Antibody Release -> C1Q and Fc receptive cells (dashed line)
- Legend is linked to TT:Therapeutic Target (increase)
- C3 Toxin -| (Rhoa, Rhoc, Rhob, Rock2)
- B Cell Stimulating -> nucleus
- Mir23b -| Nox4 (PMID 23152062)
- ROS -> Neuron & Oligodendrocyte Apoptosis/Necrosis
- FK506 -| Proliferation
- Microglia -> Astrocyte Gliosis (inhibited by Olomoucine)
- Astrocyte Gliosis -> Glial Scar
- Mapk1 -| Tacr1
- Mapk1 -| Prkca
- Olomoucine -| Cdk1
- Pdyn -> Grin1
- Grin1 -> Casp3 (dashed line)
- Bdnf -> Ngfr
- Ngfr -> Neuron & Oligodendrocyte Apoptosis/Necrosis
- Oligodendrocyte is linked to Oligodendrocyte
- Myelin Injury Response is linked to Myelin Injury Response

Also drawn, without a connecting line: TT; TT; TT (Ltb4r1, Mmp9, Il1r1); Neutrophil Chemoattractants (LTB4, Hc, Cxcl1, Il1a); TT; TT; TT (Ptprz1, Cspg4, Ncan, Vcan, Acan, Bcan); Immediate Response Genes (Zfp36, Ptpra, Nr4a1, Btg2, FBR, Fos, Egr1); (Mbp, Rtn4); TT; ECM Breakdown (Mmp9); Aqp4; Klk8; Trp53; Tlr4; Ifng; Gdnf [nucleus]; Ccr2 [nucleus]; PTGS2; Mmp9; Cd47; Vim; Tnfsf13b; Ltb; Tnfsf13; Gja1; E2f5; Myc; Mmp12; Slit1; Ntn1; Gadd45a; Rb1; Fos; Slit2; Rgma; Prb1 (Prb1a); E2f1; Ccnd1; Slit3; Cdk2; Mapk3; Cdk4; Ccng1; Icam1; Selp

Genes and proteins (102): Ngfr, Tnfsf13, Ltb4r1, Tnfsf13b, Ptprz1, Pdyn, Ltb, Plxna2, Cspg4, Cd47, Zfp36, Fcgr2b, Prb1a, Ptpra, Il1b, Nos2, Tnf, Nr4a1, Il4, Btg2, Cdk2, Nos1, Il2, Il6, Tlr4, Fos, Tgfb1, Egr1, Mmp12, Ifng, Mbp, Rtn4, Hc, Cxcl1, Aqp4, Arg1, Epha4, Efnb2, Cxcl10, Ccng1, Mmp9, Ncan, Slit1, Slit2, Slit3, Ntn1, Rgma, Ccr2, Il1r1, Il1a, Cxcl2, Ccl2, Pla2g6, Pla2g5, Pla2g2a, Anxa1, Icam1, Selp, Klk8, Gfap, Cdk4, Tacr1, E2f5, Rb1, Prkca, E2f1, Mapk1, Ccnd1, Myc, Gadd45a, Mapk3, Casp3, Trp53, Chst11, Vcan, Col4a1, Xylt1, Col2a1, Acan, Bcan, Sox9, Grin1, Vim, Ppp3ca, Gap43, Fkbp1a, Mag, Rhoa, Rhoc, Rhob, Rock2, Omg, Rtn4r, Pirb, PTGS2, Nox4, Mir23b, Cdk1, Gdnf, Sema6a, Gja1, Bdnf

Metabolites: LTB4, NO, melittin, FK506, Arachidonic acid, PGH2, Olomoucine

Diagram labels: Time; Swelling/Edema; Plasticity; Antigens Released; Recruitment; Axonal Growth Inhibition; Red Blood Cells; Oligodendrocyte Injury Response; Myelin; (Transient) Repair; Label; Axonal Regeneration; Focal Adensions; ECM Breakdown; T Cell Stimulating; Neurtrophils; Glial Scar Fromation; B-Cells; Intermediate Fillament; TT:Therapeutic Target (decrease); ATP-Release; G1-S Cell Cycle Re-entry (TT); Axon Retraction; Endothelial Leukocyte Adehsion Factors
Literature for components:
- Ngfr: PMID 17706365
- Ltb4r1: PMID 20304963
- Pdyn: PMID 17698296
- Plxna2: PMID 22564823
- Cd47: PMID 21168495
- Aqp4: PMID 18267965
- Mmp9: PMID 21657851
- Il1r1: PMID 19932745
- Anxa1: PMID 17917587
- Klk8: PMID 17629414
- Gfap: PMID 21657851
- Trp53: PMID 23035104
- Grin1: PMID 16602711
- Vim: PMID 12861073
- FK506: PMID 22771695
- FK506: PMID 19350383
- Lilrb3 (Pirb): PMID 21640756
- PTGS2: PMID 9872457
- Olomoucine: PMID 17482149
- Gdnf: PMID 16295699
- Sema6a: PMID 22564823
- Gja1: PMID 22399755
References:
- David S et al. (2011) Repertoire of microglial and macrophage responses after spinal cord injury. Nat Rev Neurosci. PMID 21673720
- López-Vales R et al. (2011) Phospholipase A2 superfamily members play divergent roles after spinal cord injury. FASEB J. PMID 21868473
- Tonai T et al. (2001) A neutrophil elastase inhibitor (ONO-5046) reduces neurologic damage after spinal cord injury in rats. J Neurochem. PMID 11553680
- Pineau I et al. (2010) Astrocytes initiate inflammation in the injured mouse spinal cord by promoting the entry of neutrophils and inflammatory monocytes in an IL-1 receptor/MyD88-dependent fashion. Brain Behav Immun. PMID 19932745
- Dekaban GA et al. (2009) Pathogenic antibodies are active participants in spinal cord injury. J Clin Invest. PMID 19770517
- Fabes J et al. (2006) Accumulation of the inhibitory receptor EphA4 may prevent regeneration of corticospinal tract axons following lesion. Eur J Neurosci. PMID 16623828
- Puschmann TB et al. (2010) Eph receptor tyrosine kinases regulate astrocyte cytoskeletal rearrangement and focal adhesion formation. J Neurochem. PMID 20202079
- Di Giovanni S et al. (2003) Gene profiling in spinal cord injury shows role of cell cycle in neuronal death. Ann Neurol. PMID 12666113
- Kitayama M et al. (2011) Activated microglia inhibit axonal growth through RGMa. PLoS One. PMID 21957482
- Farooque M et al. (1999) Improved recovery after spinal cord trauma in ICAM-1 and P-selectin knockout mice. Neuroreport. PMID 10094148
- Eng LF et al. (2000) Glial fibrillary acidic protein: GFAP-thirty-one years (1969-2000). Neurochem Res. PMID 11059815
- Chu GK et al. (2007) The p75 neurotrophin receptor is essential for neuronal cell survival and improvement of functional recovery after spinal cord injury. Neuroscience. PMID 17706365
- Saiwai H et al. (2010) The LTB4-BLT1 axis mediates neutrophil infiltration and secondary injury in experimental spinal cord injury. Am J Pathol. PMID 20304963
- Adjan VV et al. (2007) Caspase-3 activity is reduced after spinal cord injury in mice lacking dynorphin: differential effects on glia and neurons. Neuroscience. PMID 17698296
- Shim SO et al. (2012) PlexinA2 limits recovery from corticospinal axotomy by mediating oligodendrocyte-derived Sema6A growth inhibition. Mol Cell Neurosci. PMID 22564823
- Myers SA et al. (2011) CD47 knockout mice exhibit improved recovery from spinal cord injury. Neurobiol Dis. PMID 21168495
- Saadoun S et al. (2008) Greatly improved neurological outcome after spinal cord compression injury in AQP4-deficient mice. Brain. PMID 18267965
- Lee SM et al. (2011) Prevention of both neutrophil and monocyte recruitment promotes recovery after spinal cord injury. J Neurotrauma. PMID 21657851
- Liu NK et al. (2007) Annexin A1 reduces inflammatory reaction and tissue damage through inhibition of phospholipase A2 activation in adult rats following spinal cord injury. J Neuropathol Exp Neurol. PMID 17917587
- Terayama R et al. (2007) Neuropsin promotes oligodendrocyte death, demyelination and axonal degeneration after spinal cord injury. Neuroscience. PMID 17629414
- Floriddia EM et al. (2012) p53 Regulates the neuronal intrinsic and extrinsic responses affecting the recovery of motor function following spinal cord injury. J Neurosci. PMID 23035104
- Woods AS et al. (2006) Decoy peptides that bind dynorphin noncovalently prevent NMDA receptor-mediated neurotoxicity. J Proteome Res. PMID 16602711
- Menet V et al. (2003) Axonal plasticity and functional recovery after spinal cord injury in mice deficient in both glial fibrillary acidic protein and vimentin genes. Proc Natl Acad Sci U S A. PMID 12861073
- Saganová K et al. (2012) Immunosuppressant FK506: focusing on neuroprotective effects following brain and spinal cord injury. Life Sci. PMID 22771695
- Saganová K et al. (2009) Effects of long-term FK506 administration on functional and histopathological outcome after spinal cord injury in adult rat. Cell Mol Neurobiol. PMID 19350383
- Tohda C et al. (2011) Current and future therapeutic strategies for functional repair of spinal cord injury. Pharmacol Ther. PMID 21640756
- Resnick DK et al. (1998) Role of cyclooxygenase 2 in acute spinal cord injury. J Neurotrauma. PMID 9872457
- Tian DS et al. (2007) Attenuation of astrogliosis by suppressing of microglial proliferation with the cell cycle inhibitor olomoucine in rat spinal cord injury model. Brain Res. PMID 17482149
- Hashimoto M et al. (2005) Stimulation of production of glial cell line-derived neurotrophic factor and nitric oxide by lipopolysaccharide with different dose-responsiveness in cultured rat macrophages. Biomed Res. PMID 16295699
- Huang C et al. (2012) Critical role of connexin 43 in secondary expansion of traumatic spinal cord injury. J Neurosci. PMID 22399755
- Im YB et al. (2012) Molecular targeting of NOX4 for neuropathic pain after traumatic injury of the spinal cord. Cell Death Dis. PMID 23152062